Pathway figure: Nrf2 in Hearing Loss
Paper: The Role of Nrf2 in Hearing Loss. Dafei Li, et al. Front Pharmacol. 2021;12:620921. PMC8072655, F2
Automatic matches of the figure's words to Homo sapiens gene names (unchecked): CUL3, GCLC, NQO1
Automatic matches of the figure's words to Mus musculus gene names (unchecked): Cul3, 106821731, Gclc, Nqo1

Caption: Nrf2 is an important factor to reduce oxidative stress injury of hair cells. Under normal conditions, Nrf2 is anchored in the cytoplasm by Keap1 and is rapidly degraded by ubiquitination. However, Nrf2 is disconnected from Keap1 and translocates into the nucleus after the action of oxidative stress. Antioxidant drugs have been found to promote the intracellular translocation of Nrf2 and the transcription of downstream antioxidant products after Nrf2 bound to ARE. After activation of Keap1-Nrf2-ARE signaling axis, antioxidant factors such as HO-1 can reduce the intracellular ROS level mediated by NIHL, ARHL and ototoxic hearing loss, thereby protecting hair cells and reducing hearing loss. Moreover, there is a positive feedback between p62-mediated autophagy and Nrf2. p62 destroyed the connection between Keap1 and Nrf2 to promote the accumulation of Nrf2 and nuclear translocation. Concurrently, increased Nrf2 promotes p62 expression. In addition, PI3K-Akt signaling pathway is also involved in the intracellular translocation of Nrf2 in hair cells. However, in the study on hearing loss, the relationship between other signaling pathways and Nrf2 expression is still not fully understood.
